ICOS co-stimulation

Organism: Homo sapiens
Source: Reactome R-HSA-9927354; GO: T cell costimulation (GO:0031295)

Part of: Costimulation by the CD28 family

ICOS (Inducible T-cell COStimulator) is a critical costimulatory receptor that enhances T cell responses following initial activation. Unlike CD28, which is constitutively expressed on naive T cells, ICOS expression is induced upon T cell activation. Both ICOS and CD28 engage class IA phosphatidylinositol 3-kinase (PI3K), leading to the production of phosphatidylinositol 3,4,5-trisphosphate (PIP3) and activation of downstream signaling pathways, including AKT. However, ICOS signaling is distinguished by a stronger induction of PIP3 production and more robust AKT phosphorylation compared to CD28 signaling (Fos et al. 2008). This enhanced signaling through ICOS contributes to its unique role in promoting T cell survival, cytokine production, and differentiation, particularly in the context of T follicular helper (Tfh) cell development and function (Dong et al. 2001). Despite these similarities, detailed knowledge about ICOS-specific downstream signaling pathways remains limited, highlighting a key area for further research to fully understand its distinct and overlapping roles with CD28 in T cell immunity (Wikenheiser & Stumhofer 2016).
PMID: 11343121, 27559335, 18641334

Steps (the source gives no order; links and order are inferred where one step's product is used by another):

1. ICOS binds ICOSL/B7-H2
Inducible T cell co-stimulatory (ICOS) protein is a critical positive co-stimulatory receptor in the CD28 family that enhances T cell activation and immune function. ICOS engages with its ligand, B7-H2 (ICOSL or B7RP-1), found on antigen-presenting cells. This interaction amplifies T cell responses by promoting cytokine production, cell proliferation, and prolonged T cell survival, playing a pivotal role in fine-tuning the immune response (Richter and Burdach 2004).
Equation: ICOSLG + ICOS-1 -> ICOS:ICOSL
Location: plasma membrane
Where:
  ICOS:ICOSL = complex of ICOSLG, ICOS-1
PMID: 15870016, 15007255
Leads to: step 2

2. PI3K binds ICOS
ICOS ligation in T cells triggers the recruitment of PI3K, leading to increased production of PIP3 and stronger AKT phosphorylation compared to CD28 signaling. This enhanced activation is driven by a unique signaling motif in the cytoplasmic tail of ICOS, which enables more effective binding to PI3K components. As a result, ICOS signaling supports robust downstream signaling pathways that are crucial for T cell activation and differentiation, including the promotion of the T follicular helper (Tfh) cell phenotype (Fos et al. 2008).
Equation: p-Y180-ICOS [plasma membrane] + Class 1A PI3Ks [cytosol] -> ICOS:PI3K [plasma membrane]
Activated by: ICOS:ICOSL [plasma membrane]
Where:
  p-Y180-ICOS: with O4'-phospho-L-tyrosine at 180
  Class 1A PI3Ks = any of PI3K gamma, PI3K delta, PI3K alpha, PI3K beta
  PI3K gamma = complex of PIK3CG, PI3-kinase gamma, regulatory subunit
  PI3-kinase gamma, regulatory subunit = any of PIK3R5, PIK3R6
  PI3K delta = complex of PI3K-regulatory subunits, PIK3CD
  PI3K-regulatory subunits = any of PIK3R1, PIK3R2, PIK3R3
  PI3K alpha = complex of PIK3CA, PI3K-regulatory subunits
  PI3K beta = complex of PI3K-regulatory subunits, PIK3CB
  ICOS:PI3K = complex of p-Y180-ICOS, Class 1A PI3Ks
PMID: 27559335, 18641334, 12538664
Leads on, in another pathway, to: PI3K phosphorylates PIP2 to PIP3 (in PI3K/AKT Signaling)

Participating genes (11): ICOS, ICOSLG, PIK3CA, PIK3CB, PIK3CD, PIK3CG, PIK3R1, PIK3R2, PIK3R3, PIK3R5, PIK3R6